Curated chemical-gene interactions, Comparative Toxicogenomics Database
Organism: Xenopus laevis

The compound results in decreased expression of mRNA:
- DIO2.L, KLF9.L, THRB.L (PMID 31476497)

The compound results in increased expression of mRNA:
- SLC5A5.L, TSHB.S (PMID 31476497)

Effects on cell and tissue processes:
- the compound results in decreased amphibian larval development, in Embryo, Nonmammalian (PMID 31476497)
- the compound results in decreased metamorphosis, in Embryo, Nonmammalian (PMID 31476497)
- the compound results in increased negative regulation of thyroid hormone generation, in Embryo, Nonmammalian (PMID 31476497)
- [the compound results in increased negative regulation of thyroid hormone generation] which results in decreased abundance of Triiodothyronine, in Embryo, Nonmammalian (PMID 31476497)
- the compound results in decreased post-embryonic hindlimb morphogenesis, in Embryo, Nonmammalian (PMID 31476497)

Compound: vendex (MeSH C022071)
